Tryptophan breakdown via the kynurenine pathway and its interactions with the immune system: This figure illustrates tryptophan breakdown via the kynurenine pathway
Inflammation-Induced Tryptophan Breakdown is Related With Anemia, Fatigue, and Depression in Cancer. Lukas Lanser, et al. Front Immunol. 2020;11:249. PMC7047328, F2

Tryptophan breakdown via the kynurenine pathway and its interactions with the immune system: This figure illustrates tryptophan breakdown via the kynurenine pathway. The orange boxes indicate the effects of immune mediators on the kynurenine pathway and the yellow boxes indicate the effects of tryptophan metabolites on the immune system.

Possible Homo sapiens genes, matched automatically to the figure's text: IDO1, IDO2, AHR, CD4, KMO, QPRT, WAS
